MNXR160776: Phosphatidylinositol 3-phosphatase (16:1(9Z)/16:0)

Reaction: Phosphatidylinositol(16:1(9Z)/16:0) (MNXM1093613) + phosphate (MNXM9) = 1-Phosphatidyl-1D-myo-inositol 3-phosphate(16:1(9Z)/16:0) (MNXM1093633) + H2O (WATER)
Not balanced or not checked.

The same reaction in each source database:
- BiGG PIP3P_HDE_PALM_c (Phosphatidylinositol 3-phosphatase (16:1(9Z)/16:0)): Phosphate + Phosphatidylinositol(16:1(9Z)/16:0) = H2O H2O + 1-Phosphatidyl-1D-myo-inositol 3-phosphate(16:1(9Z)/16:0)
